vantictumab
Type: antibody

Targets:
FZD1 [FZD1] (antibody, antagonist; pIC50 9.1; human; PMID 22753465)
FZD2 [FZD2] (antibody, antagonist; pIC50 9.0; human; PMID 22753465)
FZD5 [FZD5] (antibody, antagonist; pIC50 9.0; human; PMID 22753465)
FZD7 [FZD7] (antibody, antagonist; pIC50 9.0; human; PMID 22753465)
FZD8 [FZD8] (antibody, antagonist; pIC50 8.0; human; PMID 22753465)